cellobiose:oxygen 1-oxidoreductase
KEGG reaction R01442

[Equation]
Cellobiose + Oxygen <=> Cellobiono-1,5-lactone + Hydrogen peroxide

[Compounds]
* Oxygen (C00007, O2)
* Hydrogen peroxide (C00027, H2O2)
* Cellobiose (C00185, C12H22O11)
* Cellobiono-1,5-lactone (C01093, C12H20O11)

[Substrate-product pairs]
* Cellobiose / Cellobiono-1,5-lactone (RC00066)
* Oxygen / Hydrogen peroxide (RC02755)

[Enzymes]
* 1.1.3.26 Transferred to (EC 1.1.99.18)

[Comment]
* Same as: R06244

[Cross-references]
* RHEA: 59319
